MleR regulon
Lactobacillus salivarius subsp. salivarius UCC118, RegPrecise 3

Biological process: Malate utilization
Effector: L-malate
Regulator family: LysR
Regulator locus tag: LSL_1314
Regulog: MleR - Lactobacillaceae
Regulator type: Transcription factor
Regulation mode: activator
Size: 3 genes in 2 operons
Method: comparative genomics reconstruction; positions are relative to the first gene's start codon

Regulated operons:
Operon mleR
  Site: TATTAATATTATTTATA at -51 (score 5.7)
  mleR (LSL_1314): Malate utilization transcrtional regulator MleR, LysR family
Operon mleS-mleP
  Site: TATAAATAATATTAATA at -107 (score 5.7)
  mleS (LSL_1313): Malolactic enzyme
  mleP (LSL_1312): L-malate permease
